6,10-diaza-3(1,3),8(1,4)dibenzena-1,5(1,4)diquinolinacyclodecaphane
Homo sapiens, Comparative Toxicogenomics Database, MeSH C110349

6,10-diaza-3(1,3),8(1,4)dibenzena-1,5(1,4)diquinolinacyclodecaphane results in decreased activity of protein:
- KCNN1 (PMID 10696100)
